A drug

[Properties]
- Formula: C136H210N40O31S
- Exact mass: 2931.5806
- Mol weight: 2933.44
- Type: Peptide
- Sequence: Ser Tyr Ser Met Glu His Phe Arg Trp Gly Lys Pro Val Gly Lys Lys Arg Arg Pro Val Lys Val Tyr Pro

[Efficacy]
- Diagnostic (adrenocortical function), Melanocortin 2 receptor agonist

[Targets]
- MC2R

[Pathways of the targets]
- Neuroactive ligand-receptor interaction (hsa04080)
- Aldosterone synthesis and secretion (hsa04925)
- Cortisol synthesis and secretion (hsa04927)

[Class]
- Hormonal agent
- DG01629  Adrenocorticotropic hormone (ACTH)

The drug described above: Cosyntropin (USP)
KEGG drug D00284
Also called: Tetracosactide (INN); Cortrosyn (TN)

[Classification]
- Anatomical Therapeutic Chemical (ATC) classification > H SYSTEMIC HORMONAL PREPARATIONS, EXCL. SEX HORMONES AND INSULINS > H01 PITUITARY AND HYPOTHALAMIC HORMONES AND ANALOGUES > H01A ANTERIOR PITUITARY LOBE HORMONES AND ANALOGUES > H01AA ACTH > H01AA02 Tetracosactide
- Drug groups > Hormonal agent > DG01629  Adrenocorticotropic hormone (ACTH) > DG00493  Tetracosactide
- Target-based classification of drugs > G Protein-coupled receptors > Rhodopsin family > Melanocortin > MC2R

[Comment]
- syntheses drenocorticotropic hormone (ACTH)
- ATC code: H01AA02
- Chemical structure group: DG00493
- Product (DG00493): D00284<US> D02105<JP>

[Cross-references]
- CAS: 16960-16-0
- PubChem: 7847350
- NIKKAJI: J9.064F
